Organism: Zygosaccharomyces rouxii (Yeast) (Saccharomyces rouxii)

Member: Alpha,alpha-trehalose-phosphate synthase [UDP-forming], gene TPS1, UniProt Q96WK6, EC 2.4.1.15
  D-glucose 6-phosphate + UDP-alpha-D-glucose = alpha,alpha-trehalose 6-phosphate + UDP + H(+) [RHEA:18889] PMID:12748054
  Function: Synthase catalytic subunit of the trehalose synthase complex that catalyzes the production of trehalose from glucose-6-phosphate and UDP-alpha-D-glucose in a two step process.
  Evidence for the pathway: curator inference
Member: Trehalose-phosphatase, gene TPS2, UniProt Q9P4D3, EC 3.1.3.12
  alpha,alpha-trehalose 6-phosphate + H2O = alpha,alpha-trehalose + phosphate [RHEA:23420] PMID:12748054
  Cofactors: Mg(2+)
  Function: Phosphatase catalytic subunit of the trehalose synthase complex that catalyzes the production of trehalose from glucose-6-phosphate and UDP-alpha-D-glucose in a two step process.
  Evidence for the pathway: curator inference

Pathway: Carbohydrate biosynthesis in Zygosaccharomyces rouxii (Yeast) (Saccharomyces rouxii).
